RPN3 (SGD:S000000823)
Organism: Saccharomyces cerevisiae S288C
Type: Gene Ontology causal activity model

Annotated activities:
- RPN3 acts in ubiquitin-dependent protein catabolic process [author statement supported by traceable reference: PMID 9697412]
- RPN3 has no recorded molecular function [no data found: GO_REF:0000015]
Other statements:
- RPN3 (part of proteasome regulatory particle, lid subcomplex) [direct assay: PMID 9741626]